Signaling pathway of high-fat diet induced IR through TRIM72 and PI3-K/AKT in skeletal muscle
Swimming Exercise Alleviated Insulin Resistance by Regulating Tripartite Motif Family Protein 72 Expression and AKT Signal Pathway in Sprague-Dawley Rats Fed with High-Fat Diet. Jie Qi, et al. J Diabetes Res. 2016;2016:1564386. PMC5098085, F1

The signaling pathway of high-fat diet induced IR through TRIM72 and PI3-K/AKT in skeletal muscle. Whether the swimming exercise can improve insulin resistance in Sprague-Dawley rats fed with high-fat diet through inhibiting TRIM72 expression and activating PI3-K/AKT signal pathway should be further testified.

Candidate Homo sapiens genes, from OCR of the figure and alias matching: AKT3, PIK3R4, IRS1, PIK3R6, PIK3R5, AKT1, PIK3CD, TRIM72, AKT2, PIK3CA, PIK3CG, PIK3R3, PIK3CB
